Warfarin (part 1 of 2)
Homo sapiens, Comparative Toxicogenomics Database, MeSH D014859

Warfarin results in decreased expression of protein:
- AXL, EMCN, VIM, ZEB1 (PMID 26206560)
- F2, F7 (PMID 9681093)

Warfarin results in decreased activity of protein:
- CYP2C9, CYP2D6, CYP3A4 (PMID 18420780)
- ARSL (PMID 7720070)
- VKORC1 (PMID 14765194)

Warfarin results in decreased expression of mRNA:
- CYP3A4, NR1I2 (PMID 30963258)
- IL1B (PMID 29594315)

Warfarin results in increased expression of protein modified form:
- CASP3, PARP1 (PMID 26206560)

Warfarin results in increased expression of protein:
- CDH1 (PMID 26206560)
- SERPINC1 (PMID 73932)

Warfarin binds to protein:
- ALB (PMID 10506189)

Warfarin results in increased expression of mRNA:
- ALOX5AP (PMID 16698924)

Warfarin results in decreased expression of protein modified form:
- AXL (PMID 26206560)

Warfarin results in decreased phosphorylation of protein:
- AXL (PMID 26206560)

Warfarin results in decreased carboxylation of protein:
- GAS6 (PMID 26206560)

Warfarin binds to protein alternative form:
- ORM1 (PMID 8946472)

Warfarin results in increased degradation of protein:
- TP53 (PMID 14634213)

Interactions in context:
- ABCB1 polymorphism affects the susceptibility to Warfarin (PMID 24092646, 25312789)
- ABCG2 SNP affects the susceptibility to Warfarin (PMID 25300812)
- epigallocatechin gallate promotes the reaction [Warfarin inhibits the reaction [Hydrogen Peroxide results in increased expression of AGTR1 mRNA]] (PMID 36162953)
- epigallocatechin gallate promotes the reaction [Warfarin inhibits the reaction [Hydrogen Peroxide results in increased expression of AGTR1 protein]] (PMID 36162953)
- Warfarin inhibits the reaction [Hydrogen Peroxide results in increased expression of AGTR1 mRNA] (PMID 36162953)
- Warfarin inhibits the reaction [Hydrogen Peroxide results in increased expression of AGTR1 protein] (PMID 36162953)
- Aspirin inhibits the reaction [Warfarin binds to ALB protein] (PMID 25499135)
- prodan inhibits the reaction [Warfarin binds to ALB protein] (PMID 12044178)
- Pyruvaldehyde inhibits the reaction [Warfarin binds to ALB protein] (PMID 20934417)
- [Warfarin binds to ALB protein] inhibits the reaction [copper (II) diacetyl-di(N(4)-methylthiosemicarbazone) binds to ALB protein] (PMID 18937368)
- [Warfarin binds to ALB protein] inhibits the reaction [copper pyruvaldehyde bis(N(4)-methylthiosemicarbazone) complex binds to ALB protein] (PMID 18937368)
- APOA1 gene SNP affects the susceptibility to Warfarin (PMID 32282500)
- APOB gene SNP affects the susceptibility to Warfarin (PMID 31186542)
- APOE gene mutant form affects the susceptibility to Warfarin (PMID 21228733)
- APOE gene polymorphism affects the susceptibility to Warfarin (PMID 16847429, 17048007, 17325732)
- APOE gene SNP affects the susceptibility to Warfarin (PMID 31854268)
- APOE polymorphism affects the susceptibility to Warfarin (PMID 25312789)
- APOE protein affects the susceptibility to Warfarin (PMID 15952022)
- APOE SNP affects the susceptibility to Warfarin (PMID 28079798)
- ASPH gene SNP affects the susceptibility to Warfarin (PMID 27488176)
- AXL protein promotes the reaction [Warfarin results in increased susceptibility to Gemcitabine] (PMID 26206560)
- AXL protein results in increased susceptibility to Warfarin (PMID 26206560)
- Vitamin K inhibits the reaction [Warfarin results in decreased expression of AXL protein modified form] (PMID 26206560)
- Warfarin inhibits the reaction [GAS6 protein results in increased activity of AXL protein] (PMID 26206560)
- CALU gene SNP affects the susceptibility to Warfarin (PMID 27632229)
- CALU polymorphism affects the susceptibility to Warfarin (PMID 20200517)
- COX15 gene affects the susceptibility to Warfarin (PMID 28686080)
- Warfarin results in decreased expression of and affects the localization of CTNNB1 protein (PMID 26206560)
- [Warfarin co-treated with lipopolysaccharide, E. coli O26-B6] results in decreased expression of CXCL8 mRNA (PMID 29594315)
- CYP1A2 protein affects the metabolism of Warfarin (PMID 14676821, 15280511)
- CYP1A2 SNP affects the susceptibility to Warfarin (PMID 28079798)
- CYP2C18 gene polymorphism affects the susceptibility to Warfarin (PMID 19752777)
- CYP2C18 protein affects the susceptibility to Warfarin (PMID 19752777)
- CYP2C19 gene polymorphism affects the metabolism of and affects the susceptibility to Warfarin (PMID 25652102)
- CYP2C19 gene polymorphism affects the susceptibility to Warfarin (PMID 19752777)
- CYP2C19 polymorphism affects the susceptibility to Warfarin (PMID 27356304)
- CYP2C19 protein affects the metabolism of Warfarin (PMID 18520598)
- CYP2C19 protein affects the susceptibility to Warfarin (PMID 19752777)
- Omeprazole affects the reaction [CYP2C19 protein affects the metabolism of Warfarin] (PMID 18520598)
- CYP2C8 polymorphism affects the susceptibility to Warfarin (PMID 34382722)
- 10-hydroxywarfarin inhibits the reaction [[CYP2C9 protein results in increased hydroxylation of Warfarin] which results in increased chemical synthesis of 7-hydroxywarfarin] (PMID 20429590)
- 4'-hydroxywarfarin inhibits the reaction [[CYP2C9 protein results in increased hydroxylation of Warfarin] which results in increased chemical synthesis of 7-hydroxywarfarin] (PMID 20429590)
- 6-hydroxywarfarin inhibits the reaction [[CYP2C9 protein results in increased hydroxylation of Warfarin] which results in increased chemical synthesis of 7-hydroxywarfarin] (PMID 20429590)
- 7-hydroxywarfarin inhibits the reaction [[CYP2C9 protein results in increased hydroxylation of Warfarin] which results in increased chemical synthesis of 6-hydroxywarfarin] (PMID 20429590)
- 8-hydroxywarfarin inhibits the reaction [[CYP2C9 protein results in increased hydroxylation of Warfarin] which results in increased chemical synthesis of 7-hydroxywarfarin] (PMID 20429590)
- Benzbromarone inhibits the reaction [CYP2C9 protein affects the metabolism of Warfarin] (PMID 10613612)
- CYP2C9 affects the susceptibility to Warfarin (PMID 22907842, 31173123)
- CYP2C9 alternative form affects the susceptibility to Warfarin (PMID 36789833)
- CYP2C9 enhancer polymorphism affects the metabolism of Warfarin (PMID 17332144)
- CYP2C9 gene affects the metabolism of Warfarin (PMID 11307788)
- CYP2C9 gene affects the susceptibility to Warfarin (PMID 11127854, 11307788, 14676821)
- CYP2C9 gene mutant form affects the susceptibility to Warfarin (PMID 20354686, 21261182, 21428138)
- CYP2C9 gene mutant form results in increased susceptibility to Warfarin (PMID 25994031, 26255664)
- CYP2C9 gene polymorphism affects the abundance of Warfarin (PMID 25986145)
- CYP2C9 gene polymorphism affects the hydrolysis of Warfarin (PMID 9698079)
- CYP2C9 gene polymorphism affects the metabolism of Warfarin (PMID 12621390, 27539372)
- [CYP2C9 gene polymorphism affects the metabolism of Warfarin] which affects the abundance of 10-hydroxywarfarin (PMID 27539372)
- [CYP2C9 gene polymorphism affects the metabolism of Warfarin] which affects the abundance of 4'-hydroxywarfarin (PMID 27539372)
- [CYP2C9 gene polymorphism affects the metabolism of Warfarin] which affects the abundance of 6-hydroxywarfarin (PMID 27539372)
- [CYP2C9 gene polymorphism affects the metabolism of Warfarin] which affects the abundance of 7-hydroxywarfarin (PMID 27539372)
- CYP2C9 gene polymorphism affects the reaction [Vitamin K affects the susceptibility to Warfarin] (PMID 27462768)
- CYP2C9 gene polymorphism affects the susceptibility to and affects the metabolism of Warfarin (PMID 26469104)
- CYP2C9 gene polymorphism affects the susceptibility to Warfarin (PMID 14656880, 14691573, 15050794)
- CYP2C9 gene polymorphism results in decreased hydroxylation of Warfarin (PMID 11455026)
- CYP2C9 gene polymorphism results in decreased metabolism of Warfarin (PMID 20073138)
- CYP2C9 gene polymorphism results in decreased susceptibility to Warfarin (PMID 18030307, 18034619)
- CYP2C9 gene polymorphism results in increased susceptibility to Warfarin (PMID 11794436, 19899329)
- CYP2C9 gene SNP affects the susceptibility to Warfarin (PMID 20442691, 20653674, 20833655)
- CYP2C9 polymorphism affects the susceptibility to Warfarin (PMID 17510308, 17895500, 17955230)
- CYP2C9 protein affects the hydroxylation of Warfarin (PMID 10613612)
- CYP2C9 protein affects the metabolism of Warfarin (PMID 14586384, 14676821, 20073138)
- CYP2C9 protein affects the susceptibility to Warfarin (PMID 15952022, 17456829, 18034618)
- CYP2C9 protein polymorphism affects the susceptibility to Warfarin (PMID 23800980, 24601977, 25075423)
- CYP2C9 protein results in increased hydrolysis of Warfarin (PMID 9698079)
- CYP2C9 protein results in increased hydroxylation of Warfarin (PMID 11455026, 12433797, 12637241)
- [CYP2C9 protein results in increased hydroxylation of Warfarin] which results in increased chemical synthesis of 6-hydroxywarfarin (PMID 20429590)
- [CYP2C9 protein results in increased hydroxylation of Warfarin] which results in increased chemical synthesis of 7-hydroxywarfarin (PMID 20429590)
- CYP2C9 protein results in increased metabolism of Warfarin (PMID 12464242, 16878445, 18756910)
- [CYP2C9 protein results in increased metabolism of Warfarin] which results in increased chemical synthesis of 6-hydroxywarfarin (PMID 19408964)
- [CYP2C9 protein results in increased metabolism of Warfarin] which results in increased chemical synthesis of 7-hydroxywarfarin (PMID 19408964)
- CYP2C9 protein results in increased susceptibility to Warfarin (PMID 17049586, 17111199, 17387222)
- CYP2C9 results in increased susceptibility to Warfarin (PMID 20420818)
- CYP2C9 SNP affects the susceptibility to Warfarin (PMID 24966969, 28079798)
- CYP2C9 SNP affects the susceptibility to Warfarin analog (PMID 25499099)
- Simvastatin affects the reaction [CYP2C9 polymorphism affects the susceptibility to Warfarin] (PMID 22594507)
- [Ticrynafen results in decreased activity of CYP2C9 protein] which affects the metabolism of Warfarin analog (PMID 31854189)
- [[Ticrynafen results in decreased activity of CYP2C9 protein] which affects the metabolism of Warfarin analog] which affects the abundance of 7-hydroxywarfarin (PMID 31854189)
- [Warfarin binds to and results in increased activity of NR1I2 protein] which results in increased expression of CYP2C9 mRNA (PMID 20735727)
- Warfarin inhibits the reaction [CYP2C9 protein affects the metabolism of Diclofenac] (PMID 16081671)
- CYP3A4 protein affects the hydroxylation of Warfarin (PMID 2271712)
- CYP3A4 protein affects the metabolism of Warfarin (PMID 15280511, 16035367, 2271712)
- CYP3A4 SNP affects the susceptibility to Warfarin (PMID 28079798)
- [Warfarin binds to and results in increased activity of NR1I2 protein] which results in increased expression of CYP3A4 mRNA (PMID 20735727)
- CYP3A5 gene polymorphism affects the susceptibility to Warfarin (PMID 19752777)
- CYP3A5 polymorphism affects the susceptibility to Warfarin (PMID 34382722)
- CYP3A5 protein affects the susceptibility to Warfarin (PMID 19752777)
- CYP4F2 gene affects the susceptibility to Warfarin (PMID 19207028)
- CYP4F2 gene mutant form affects the susceptibility to Warfarin (PMID 20553802)
- CYP4F2 gene polymorphism affects the susceptibility to Warfarin (PMID 18250228, 19270263, 19300499)
- [CYP4F2 gene polymorphism co-treated with VKORC1 gene mutant form] affects the susceptibility to Warfarin (PMID 21084764)
- CYP4F2 gene SNP affects the susceptibility to Warfarin (PMID 20442691, 20833655, 21326313)
- CYP4F2 polymorphism affects the susceptibility to Warfarin (PMID 20653676, 23061746, 25042728)
- CYP4F2 protein polymorphism affects the susceptibility to Warfarin (PMID 23215885, 32219822)
- CYP4F2 protein results in increased susceptibility to Warfarin (PMID 18250228)
- CYP4F2 SNP affects the susceptibility to Warfarin (PMID 28079798)
- DDHD1 gene SNP affects the susceptibility to Warfarin (PMID 27488176)
- EPHA7 promoter SNP affects the susceptibility to Warfarin (PMID 30357299)
- EPHX1 gene polymorphism affects the susceptibility to Warfarin (PMID 17496169, 20842355)
- EPHX1 gene SNP affects the susceptibility to Warfarin (PMID 15900282, 27632229)
- EPHX1 intron SNP affects the susceptibility to Warfarin (PMID 21192345)
- EPHX1 polymorphism affects the susceptibility to Warfarin (PMID 24092646)
- EPHX1 protein results in increased susceptibility to Warfarin (PMID 17496169)
- EPHX1 SNP affects the susceptibility to Warfarin (PMID 28079798)
- F2 gene polymorphism affects the susceptibility to Warfarin (PMID 14656880)
- Fenofibrate promotes the reaction [Warfarin results in decreased expression of F2 protein] (PMID 9681093)
- F5 gene polymorphism affects the susceptibility to Warfarin (PMID 19752777)
- F5 protein affects the susceptibility to Warfarin (PMID 19752777)
- F7 gene mutant form affects the susceptibility to Warfarin (PMID 20885134)
- F7 gene polymorphism affects the susceptibility to Warfarin (PMID 14656880)
- Fenofibrate promotes the reaction [Warfarin results in decreased expression of F7 protein] (PMID 9681093)
- F9 gene alternative form results in increased susceptibility to Warfarin (PMID 29450643)
- FGF5 gene affects the susceptibility to Warfarin (PMID 28686080)
- FPGS gene polymorphism affects the susceptibility to Warfarin (PMID 25079360)
- GATA4 gene SNP affects the susceptibility to Warfarin (PMID 31190750)
- GATA6 gene SNP affects the susceptibility to Warfarin (PMID 31190750)
- GGCX gene polymorphism affects the susceptibility to Warfarin (PMID 17049586, 17496169, 17764537)
- GGCX gene polymorphism results in decreased susceptibility to Warfarin (PMID 16676068)
- GGCX gene SNP affects the susceptibility to Warfarin (PMID 21195460, 21326313, 27632229)
- GGCX polymorphism affects the susceptibility to Warfarin (PMID 22161100, 25042728)
- GGCX protein results in increased susceptibility to Warfarin (PMID 17049586, 17496169)
- epigallocatechin gallate promotes the reaction [Warfarin inhibits the reaction [Hydrogen Peroxide results in increased expression of HIF1A protein]] (PMID 36162953)
- Warfarin inhibits the reaction [Hydrogen Peroxide results in increased expression of HIF1A protein] (PMID 36162953)
- Warfarin inhibits the reaction [Vitamin K 2 results in decreased susceptibility to IL1B protein] (PMID 20460758)
- [Warfarin co-treated with Ionomycin co-treated with Tetradecanoylphorbol Acetate] results in increased expression of IL2 mRNA (PMID 29594315)
- LRP1 gene SNP affects the susceptibility to Warfarin (PMID 32282500)
- epigallocatechin gallate promotes the reaction [Warfarin inhibits the reaction [Hydrogen Peroxide results in increased phosphorylation of MAPK1 protein]] (PMID 36162953)
- Warfarin inhibits the reaction [Hydrogen Peroxide results in increased phosphorylation of MAPK1 protein] (PMID 36162953)
- epigallocatechin gallate promotes the reaction [Warfarin inhibits the reaction [Hydrogen Peroxide results in increased phosphorylation of MAPK3 protein]] (PMID 36162953)
- Warfarin inhibits the reaction [Hydrogen Peroxide results in increased phosphorylation of MAPK3 protein] (PMID 36162953)
- MIR133A2 gene SNP affects the susceptibility to Warfarin (PMID 26113018)
- MYH6 polymorphism affects the susceptibility to Warfarin (PMID 34515533)
- NEDD4 gene SNP affects the susceptibility to Warfarin (PMID 27488176)
- NQO1 gene SNP affects the susceptibility to Warfarin (PMID 26257249, 27581200)
- NQO1 polymorphism affects the susceptibility to Warfarin (PMID 23215885)
- Warfarin binds to and results in increased activity of NR1I2 protein (PMID 20735727)
- Chlorpromazine inhibits the reaction [Warfarin binds to ORM1 protein alternative form] (PMID 8946472)
- Dipyridamole inhibits the reaction [Warfarin binds to ORM1 protein alternative form] (PMID 8946472)
- Lidocaine inhibits the reaction [Warfarin binds to ORM1 protein alternative form] (PMID 8946472)
- ORM1 gene polymorphism affects the susceptibility to Warfarin (PMID 17496169, 26644206)
- ORM1 polymorphism affects the susceptibility to Warfarin (PMID 23208322)
- ORM1 protein results in increased susceptibility to Warfarin (PMID 17496169)
- Progesterone inhibits the reaction [Warfarin binds to ORM1 protein alternative form] (PMID 8946472)
- POR gene SNP affects the susceptibility to Warfarin (PMID 27488389)
- PROC gene polymorphism affects the susceptibility to Warfarin (PMID 17048007, 17496169)
- PROC protein results in increased susceptibility to Warfarin (PMID 17496169)
- PROS1 gene polymorphism affects the susceptibility to Warfarin (PMID 19752777)
- PROS1 protein affects the susceptibility to Warfarin (PMID 19752777)
- PRSS53 gene SNP affects the susceptibility to Warfarin (PMID 21590310)
- epigallocatechin gallate promotes the reaction [Warfarin inhibits the reaction [Hydrogen Peroxide results in increased phosphorylation of RPS6KB1 protein]] (PMID 36162953)
- Warfarin inhibits the reaction [Hydrogen Peroxide results in increased phosphorylation of RPS6KB1 protein] (PMID 36162953)
- SLC15A2 gene SNP affects the susceptibility to Warfarin (PMID 29234073)
- SLCO1B3 gene SNP affects the susceptibility to Warfarin (PMID 29234073)
- UGT1A1 gene SNP affects the susceptibility to Warfarin (PMID 26223945)
- UGT1A1 polymorphism affects the susceptibility to Warfarin (PMID 25312789)
- UGT1A1 protein results in increased metabolism of Warfarin (PMID 19408964)
- [UGT1A1 protein results in increased metabolism of Warfarin] which results in increased chemical synthesis of Glucuronides (PMID 19408964)
- Warfarin binds to and results in decreased activity of UGT1A1 protein (PMID 25393417)
- [Warfarin binds to and results in decreased activity of UGT1A1 protein] which results in decreased glucuronidation of Estradiol (PMID 25393417)
- Warfarin inhibits the reaction [UGT1A1 protein results in increased glucuronidation of Estradiol] (PMID 25393417)
